Reaction: FADH2 (MNXM1105762) + 2 H(+) (MNXM1) + O2 (MNXM735438) + L-tyrosine (MNXM76) = FAD (MNXM1364149) + L-dopa (MNXM279) + H2O (WATER)
Mass and charge balanced.
Compounds:
- FADH2 (MNXM1105762; chebi:58307), C27H33N9O15P2, charge -2, SMILES CC1=CC2=C(C=C1C)N(C[C@H](O)[C@H](O)[C@H](O)COP(=O)([O-])OP(=O)([O-])OC[C@H]1O[C@@H](N3C=NC4=C3N=CN=C4N)[C@H](O)[C@@H]1O)C1=C(N2)C(=O)NC(=O)N1
- H(+) (MNXM1; mnx:PROTON), H, charge 1, SMILES [H+]
- O2 (MNXM735438; chebi:15379), O2, charge 0, SMILES O=O
- L-tyrosine (MNXM76; chebi:58315), C9H11NO3, charge 0, SMILES [NH3+][C@@H](CC1=CC=C(O)C=C1)C(=O)[O-]
- FAD (MNXM1364149; chebi:57692), C27H33N9O15P2, charge 0, SMILES CC1=CC2=C(C=C1C)N(C[C@H](O)[C@H](O)[C@H](O)COP(=O)(O)OP(=O)(O)OC[C@H]1O[C@@H](N3C=NC4=C3N=CN=C4N)[C@H](O)[C@@H]1O)C1=NC(=O)NC(=O)C1=N2
- L-dopa (MNXM279; chebi:57504), C9H11NO4, charge 0, SMILES [NH3+][C@@H](CC1=CC=C(O)C(O)=C1)C(=O)[O-]
- H2O (WATER; mnx:WATER), H2O, charge 0, SMILES [H]O[H]

The same reaction in each source database:
- MetaCyc: L-tyrosine + dioxygen + FADH2 => L-dopa + H2O + FAD + H+
- ModelSEED: O2 + L-Tyrosine + FADH2 = H2O + FAD + L-Dopa

Names: 4-hydroxyphenylacetate 3-monooxygenase
EC numbers: 1.14.14.9 (4-hydroxyphenylacetate 3-monooxygenase)
Source identifiers: MetaCyc RXN-14990, ModelSEED rxn48031
MetaNetX MNXR119056
